L-lysine biosynthesis via DAP pathway in Unknown prokaryotic organism

Class: Amino-acid biosynthesis

Sub-pathway: LL-2,6-diaminopimelate from (S)-tetrahydrodipicolinate (succinylase route)
Step 1 of 3: 2,3,4,5-tetrahydropyridine-2,6-dicarboxylate N-succinyltransferase, gene dapD, UniProt P56220, EC 2.3.1.117
  (S)-2,3,4,5-tetrahydrodipicolinate + succinyl-CoA + H2O = (S)-2-succinylamino-6-oxoheptanedioate + CoA [RHEA:17325]
  Regulation: Inhibited by p-(chloromercuri)benzenesulfonic acid and cobalt.
  Location: Cytoplasm
